MNXR101885: NAD kinase dGTP

Reaction: H(+) + dGDP + NADP(+) = dGTP + NAD(+)
Mass and charge balanced.
Compounds:
- H(+) (MNXM1; mnx:PROTON), H, charge 1, SMILES [H+]
- dGDP (MNXM436; chebi:58595), C10H12N5O10P2, charge -3, SMILES NC1=NC2=C(N=CN2[C@H]2C[C@H](O)[C@@H](COP(=O)([O-])OP(=O)([O-])[O-])O2)C(=O)N1
- NADP(+) (MNXM5; chebi:58349), C21H25N7O17P3, charge -3, SMILES NC(=O)C1=CC=C[N+]([C@@H]2O[C@H](COP(=O)([O-])OP(=O)([O-])OC[C@H]3O[C@@H](N4C=NC5=C4N=CN=C5N)[C@H](OP(=O)([O-])[O-])[C@@H]3O)[C@@H](O)[C@H]2O)=C1
- dGTP (MNXM344; chebi:61429), C10H12N5O13P3, charge -4, SMILES NC1=NC2=C(N=CN2[C@H]2C[C@H](O)[C@@H](COP(=O)([O-])OP(=O)([O-])OP(=O)([O-])[O-])O2)C(=O)N1
- NAD(+) (MNXM8; chebi:57540), C21H26N7O14P2, charge -1, SMILES NC(=O)C1=CC=C[N+]([C@@H]2O[C@H](COP(=O)([O-])OP(=O)([O-])OC[C@H]3O[C@@H](N4C=NC5=C4N=CN=C5N)[C@H](O)[C@@H]3O)[C@@H](O)[C@H]2O)=C1
EC numbers: 2.7.1.23 (NAD(+) kinase)

The same reaction in each source database:
- BiGG NADK3 (NAD kinase dGTP): DGDP C10H12N5O10P2 + H+ + Nicotinamide adenine dinucleotide phosphate = DGTP C10H12N5O13P3 + Nicotinamide adenine dinucleotide
- ModelSEED rxn10058 (NAD kinase (dGTP); NADK3): NAD + dGTP = NADP + H+ + dGDP
- VMH NADK3: Nicotinamide adenine dinucleotide + dGTP => h + Nicotinamide adenine dinucleotide phosphate + dGDP
